Model for the neurogenic pathways defined in this work
Neurogenic gene regulatory pathways in the sea urchin embryo. Zheng Wei, et al. Development. 2016 Jan 15;143(2):298-305. PMC4725339, Fig. 7

Model for the neurogenic pathways defined in this work. SoxC was previously identified as being dependent on Six3. SoxC expression is activated in isolated neural precursors by unidentified factors and cell signaling mechanisms (dotted arrow). Cells expressing SoxC are dividing (circular arrow) and at least some express Delta and are subject to lateral inhibition. SoxC is required for the development of neurons expressing serotonin and Tph (upper pathway) and also for all other neurons expressing SynB (lower pathway). SoxC is required for expression of Brn1/2/4 in both pathways; SoxC is transiently expressed and some cells are observed to contain both mRNAs. Brn1/2/4 also is transiently expressed, and in later embryos some Brn1/2/4-expressing cells also express the differentiated marker SynB. Z167 is expressed only in developing serotonergic neurons (upper pathway) and is essential for their development. Its position in the hierarchy relative to Brn1/2/4 remains to be defined, but Z167 is likely to function in parallel or downstream.

Automatic matches of the figure's words to Homo sapiens gene names (unchecked): SIX3, TPH1, POU3F3
